EC 3.6.1.39: thymidine-triphosphatase (BRENDA)
Reaction: dTTP + H2O = dTDP + phosphate
Class: Hydrolases > Acting on acid anhydrides > In phosphorus-containing anhydrides
Synonyms: desoxythymidine-5'-triphosphatase, dTTPase, dTTPase-dUTPase, gene 4 protein, Gp4, T7 DNA helicase, T7 helicase, thymidine triphosphate nucleotidohydrolase
KEGG pathways: Pyrimidine metabolism
MetaCyc pathways: UTP and CTP dephosphorylation I

Protein:
- Homo sapiens, Mus musculus, Escherichia phage T7 [Dahlman 1982, Dahlmann 1984, Dahlmann 1982, Dahlmann 1991, Schultes 1992, Schultes 1990, Donmez 2008, Satapathy 2011]
- infected with phage SP82G; Bacillus subtilis [Price 1972]
- infected with phage phi; Bacillus subtilis [Roscoe 1969, Dunham 1974]
- the enzyme is encoded on gene 4; Escherichia phage T7 [Crampton 2006]

Natural substrates and products:
- dTTP + H2O -> dTDP + phosphate; Bacillus subtilis, Homo sapiens, Mus musculus [Roscoe 1969, Dahlman 1982, Dahlmann 1984, Dahlmann 1982, Dunham 1974, Price 1972, Dahlmann 1991, Schultes 1992, Schultes 1990]
- dTTP + H2O -> dTDP + phosphate (dTTP hydrolysis is coupled to DNA unwinding, dependence of dTTP hydrolysis rates on dsDNA stability, the force-producing step during DNA unwinding is not associated with dTTP binding, but dTTP hydrolysis or phosphate release); Escherichia phage T7 [Donmez 2008]
- dTTP + H2O -> dTDP + phosphate (mechanisms of DNA-dependent and-independent dTTP hydrolysis by the gene 4 protein of bacteriophage T7 differ in the pathways by which these reactions are catalyzed. In the presence of dTTP, gene 4 protein monomers assemble as a ring that binds single-stranded DNA and couples the hydrolysis of dTTP to unidirectional translocation and the unwinding of duplex DNA, overview); Escherichia phage T7 [Crampton 2006]

Substrates and products:
- wild type gp4 helicase unwinds the duplex DNA; Escherichia phage T7 [Satapathy 2011]
- dCTP + H2O -> dCDP + phosphate; Homo sapiens [Dahlmann 1984]
- dCTP + H2O -> dCDP + phosphate (60% activity compared with dTTP as substrate); Homo sapiens [Dahlman 1982]
- dCTP + H2O -> dCDP + phosphate (very poor substrate); Homo sapiens [Schultes 1992]
- dTTP + H2O -> dTDP + phosphate (Gp4 binds, as a hexamer, to single-stranded DNA in the presence of dTTP and translocates in a 5' to 3' direction along the DNA strand using the energy derived from the hydrolysis of dTTP); Escherichia phage T7 [Satapathy 2011]
- dTTP + H2O -> dTDP + phosphate (dTTP as part of DNA molecules, activity assay using four different DNA substrates with the same GC content of 5%, but varying lengths of duplex regions, fluorescent substrates, mechanochemistry and kinetics of the DNA-unwinding reaction, overview); Escherichia phage T7 [Donmez 2008]
- dTTP + H2O -> dTDP + phosphate (the lysines on loop II are essential for ssDNA binding); Escherichia phage T7 [Crampton 2006]
- dTTP + H2O -> dTMP + diphosphate; Bacillus subtilis [Roscoe 1969, Dunham 1974, Price 1972]
- dTTP/dCTP + H2O -> dTDP/dCDP + phosphate; Homo sapiens [Dahlmann 1984]
- dUTP + H2O -> dUDP + phosphate; Homo sapiens [Schultes 1992]
- dUTP + H2O -> dUDP + phosphate (50% activity compared with dTTP as substrate); Homo sapiens [Dahlman 1982, Dahlmann 1982]
- dUTP + H2O -> dUMP + diphosphate; Bacillus subtilis [Dunham 1974]
- dUTP + H2O -> dUMP + diphosphate (70% activity compared with dTTP as substrate); Bacillus subtilis [Roscoe 1969]
- UTP + H2O -> UDP + phosphate (20% activity compared with dTTP as substrate); Homo sapiens [Dahlman 1982, Dahlmann 1982]

Metals and ions:
- Ba2+ (weak activator); Bacillus subtilis [Dunham 1974]
- Ca2+; Homo sapiens [Dahlmann 1982, Schultes 1992]
- Ca2+ (1 mM, 70% activation compared with Mn2+); Homo sapiens [Dahlman 1982]
- Ca2+ (weak activator); Bacillus subtilis [Dunham 1974]
- K+ (weak activator); Bacillus subtilis [Dunham 1974]
- Li+ (weak activator); Bacillus subtilis [Dunham 1974]
- Mg2+; Homo sapiens, Escherichia phage T7 [Dahlmann 1982, Schultes 1992, Crampton 2006]
- Mg2+ (1 mM, 80% activation compared with Mn2+); Homo sapiens [Dahlman 1982]
- Mg2+ (50 mM MgCl2, maximum activity); Bacillus subtilis [Dunham 1974]
- Mn2+; Bacillus subtilis [Dunham 1974]
- Mn2+ (best activator); Homo sapiens [Dahlman 1982, Schultes 1992]
- Mn2+ (reverses inhibitory effect of EDTA); Homo sapiens [Dahlmann 1982]
- Na+ (weak activator); Bacillus subtilis [Dunham 1974]
- Zn2+; Homo sapiens [Dahlmann 1982]
- Zn2+ (1 mM, very weak activation); Homo sapiens [Dahlman 1982]
- Zn2+ (effective activator); Bacillus subtilis [Dunham 1974]

Activators (+):
- single-stranded DNA (the presence of single-stranded DNA stimulates the rate of dTTP hydrolysis about 100fold in the case of wild type enzyme); Escherichia phage T7 [Satapathy 2011]
- sulfhydryl compound (required for activity of the partially purified enzyme); Bacillus subtilis [Dunham 1974]

Inhibitors (-):
- different purin- and pyrimidinnucleotide tested; Bacillus subtilis [Dunham 1974]
- AgCl (Ki: 4 mM); Homo sapiens [Schultes 1992]
- dCTP (competitive inhibitor with dTTP as substrate, Ki: 0.25 mM); Homo sapiens [Dahlmann 1984]
- diphosphate (with dTTP or dUDP as substrate); Bacillus subtilis [Dunham 1974]
- dTDP (with dTTP or dUTP as substrate); Bacillus subtilis [Dunham 1974]
- dUDP (with dTTP or dUTP as substrate); Bacillus subtilis [Dunham 1974]
- dUTP (with dTTP as substrate); Bacillus subtilis [Dunham 1974]
- EDTA (complete inhibition); Bacillus subtilis [Dunham 1974]
- EDTA (with 0.2-2.0 mM EDTA 80% loss of activity); Homo sapiens [Dahlmann 1982, Schultes 1992]
- HgCl2 (Ki: 0.6 mM); Homo sapiens [Schultes 1992]
- NaVO4 (Ki: 0.8 mM); Homo sapiens [Schultes 1992]
- para-hydroxy-mercuribenzoate (no inhibition in presence of 25 mM beta-mercaptoethanol); Bacillus subtilis [Dunham 1974]
- Tartrate (Ki: 1.5 mM); Homo sapiens [Schultes 1992]
- Zn2+ (causes complete inhibition in absence of EDTA); Homo sapiens [Dahlmann 1982]
- Zn2+ (complete inhibition); Homo sapiens [Schultes 1992]

Ki:
- 0.25 mM for dCTP (competitive inhibitor with dTTP as substrate); Homo sapiens [Dahlmann 1984]
- 0.6 mM for HgCl2; Homo sapiens [Schultes 1992]
- 0.8 mM for NaVO4; Homo sapiens [Schultes 1992]
- 1.5 mM for Tartrate; Homo sapiens [Schultes 1992]
- 4 mM for AgCl; Homo sapiens [Schultes 1992]

KM:
- dTTP hydrolysis kinetics are measured in real time using the phosphate-binding protein that acts as a sensitive sensor for fast detection of low concentrations of phosphate, overview; Escherichia phage T7 [Donmez 2008]
- 0.011 mM for dUTP; Bacillus subtilis [Dunham 1974]
- 0.038 mM for dTTP; Homo sapiens [Schultes 1992]
- 0.04 mM for dTTP; Homo sapiens [Dahlman 1982, Dahlmann 1984, Dahlmann 1982]
- 0.06 mM for dTTP (mutant enzyme R493Q, in the absence of DNA, in 40 mM Tris-HCl (pH 7.5), 10 mM MgCl2, 10 mM dithiothreitol, 50 mM potassium glutamate, at 37°C); Escherichia phage T7 [Satapathy 2011]
- 0.07 mM for dTTP (mutant enzyme R493A/N468A, in the absence of DNA, in 40 mM Tris-HCl (pH 7.5), 10 mM MgCl2, 10 mM dithiothreitol, 50 mM potassium glutamate, at 37°C); Escherichia phage T7 [Satapathy 2011]
- 0.07 mM for dTTP (wild type enzyme, in the absence of DNA, in 40 mM Tris-HCl (pH 7.5), 10 mM MgCl2, 10 mM dithiothreitol, 50 mM potassium glutamate, at 37°C); Escherichia phage T7 [Satapathy 2011]
- 0.091 mM for dCTP; Homo sapiens [Dahlmann 1984]
- 0.125 mM for dTTP/dCTP (equimolar); Homo sapiens [Dahlmann 1984]
- 0.4 mM for dTTP; Bacillus subtilis [Dunham 1974]
- 2.6 mM for dTTP (wild type enzyme, in the presence of M13 single-stranded DNA, in 40 mM Tris-HCl (pH 7.5), 10 mM MgCl2, 10 mM dithiothreitol, 50 mM potassium glutamate, at 37°C); Escherichia phage T7 [Satapathy 2011]

kcat:
- 0.05 s-1 for dTTP (mutant enzyme N468A, in the absence of DNA, in 40 mM Tris-HCl (pH 7.5), 10 mM MgCl2, 10 mM dithiothreitol, 50 mM potassium glutamate, at 37°C); Escherichia phage T7 [Satapathy 2011]
- 0.05 s-1 for dTTP (mutant enzyme R493A/N468A, in the presence of M13 single-stranded DNA, in 40 mM Tris-HCl (pH 7.5), 10 mM MgCl2, 10 mM dithiothreitol, 50 mM potassium glutamate, at 37°C); Escherichia phage T7 [Satapathy 2011]
- 0.06 s-1 for dTTP (mutant enzyme N468A, in the presence of M13 single-stranded DNA, in 40 mM Tris-HCl (pH 7.5), 10 mM MgCl2, 10 mM dithiothreitol, 50 mM potassium glutamate, at 37°C); Escherichia phage T7 [Satapathy 2011]
- 0.08 s-1 for dTTP (mutant enzyme R493Q, in the presence of M13 single-stranded DNA, in 40 mM Tris-HCl (pH 7.5), 10 mM MgCl2, 10 mM dithiothreitol, 50 mM potassium glutamate, at 37°C); Escherichia phage T7 [Satapathy 2011]
- 0.22 s-1 for dTTP (mutant enzyme R493Q, in the absence of DNA, in 40 mM Tris-HCl (pH 7.5), 10 mM MgCl2, 10 mM dithiothreitol, 50 mM potassium glutamate, at 37°C); Escherichia phage T7 [Satapathy 2011]
- 0.22 s-1 for dTTP (wild type enzyme, in the absence of DNA, in 40 mM Tris-HCl (pH 7.5), 10 mM MgCl2, 10 mM dithiothreitol, 50 mM potassium glutamate, at 37°C); Escherichia phage T7 [Satapathy 2011]
- 0.35 s-1 for dTTP (mutant enzyme R493A/N468A, in the absence of DNA, in 40 mM Tris-HCl (pH 7.5), 10 mM MgCl2, 10 mM dithiothreitol, 50 mM potassium glutamate, at 37°C); Escherichia phage T7 [Satapathy 2011]
- 20 s-1 for dTTP (wild type enzyme, in the presence of M13 single-stranded DNA, in 40 mM Tris-HCl (pH 7.5), 10 mM MgCl2, 10 mM dithiothreitol, 50 mM potassium glutamate, at 37°C); Escherichia phage T7 [Satapathy 2011]

kcat/KM:
- 3.8 mM-1 s-1 for dTTP (mutant enzyme R493Q, in the absence of DNA, in 40 mM Tris-HCl (pH 7.5), 10 mM MgCl2, 10 mM dithiothreitol, 50 mM potassium glutamate, at 37°C); Escherichia phage T7 [Satapathy 2011]
- 5 mM-1 s-1 for dTTP (mutant enzyme R493A/N468A, in the absence of DNA, in 40 mM Tris-HCl (pH 7.5), 10 mM MgCl2, 10 mM dithiothreitol, 50 mM potassium glutamate, at 37°C); Escherichia phage T7 [Satapathy 2011]
- 5.7 mM-1 s-1 for dTTP (wild type enzyme, in the absence of DNA, in 40 mM Tris-HCl (pH 7.5), 10 mM MgCl2, 10 mM dithiothreitol, 50 mM potassium glutamate, at 37°C); Escherichia phage T7 [Satapathy 2011]
- 7.7 mM-1 s-1 for dTTP (wild type enzyme, in the presence of M13 single-stranded DNA, in 40 mM Tris-HCl (pH 7.5), 10 mM MgCl2, 10 mM dithiothreitol, 50 mM potassium glutamate, at 37°C); Escherichia phage T7 [Satapathy 2011]

Localisation:
- membrane (associated); Bacillus subtilis [Dunham 1974]

Source tissue:
- serum; Homo sapiens [Dahlman 1982, Dahlmann 1984, Dahlmann 1982, Dahlmann 1991, Schultes 1992, Schultes 1990]

Variants:
- E343D (the mutant does not hydrolyze dTTP); Escherichia phage T7 [Satapathy 2011]
- E343N (the mutant does not hydrolyze dTTP); Escherichia phage T7 [Satapathy 2011]
- E343Q (site-directed mutagenesis, the mutant is inactive, dTTP hydrolysis and DNA unwinding activities are abolished, but the mutant shows increased single-stranded DNA binding affinity compared to the wild-type enzyme, overview); Escherichia phage T7 [Crampton 2006]
- E343Q (the mutant does not hydrolyze dTTP); Escherichia phage T7 [Satapathy 2011]
- N468A (the mutant hydrolyzes dTTP at rates comparable with wild type enzyme. N468A hydrolyzes nearly 4fold less efficiently than the wild type enzyme in the absence of single-stranded DNA and is not stimulated by the presence of single-stranded DNA); Escherichia phage T7 [Satapathy 2011]
- R493A/N468A (the mutant hydrolyzes dTTP at rates comparable with wild type enzyme and is not stimulated by the presence of single-stranded DNA); Escherichia phage T7 [Satapathy 2011]
- R493Q (the mutant hydrolyzes dTTP at rates comparable with wild type enzyme and is not stimulated by the presence of single-stranded DNA); Escherichia phage T7 [Satapathy 2011]
- R493Q (the mutant maintains only the basal level of dTTPase activity but does not exhibit activation in the dTTP hydrolysis activity in the presence of single-stranded DNA); Escherichia phage T7 [Satapathy 2011]

Subunits:
- all subunits are catalytic; Escherichia phage T7 [Crampton 2006]
- dimer (2 * 23000, SDS-PAGE); Homo sapiens [Schultes 1992]
- dimer (2 * 24000, SDS-Page, gel filtration); Homo sapiens [Dahlmann 1982]
- hexamer or heptamer (in the presence of dTTP Gp4 oligomerizes to form hexamers and heptamers); Escherichia phage T7 [Satapathy 2011]

Molecular weight:
- 100000 Da (gel filtration in presence of 1% Triton); Bacillus subtilis [Dunham 1974]
- 23000 Da (2 * 23000, SDS-PAGE); Homo sapiens [Schultes 1992]
- 23000 Da (SDS-PAGE); Homo sapiens [Schultes 1990]
- 24000 Da (SDS-PAGE); Homo sapiens [Dahlmann 1984, Dahlmann 1982]
- 46000 Da (gel filtration); Homo sapiens [Schultes 1992]
- 48500 Da (gel filtration and sucrose density gradient centrifugation); Homo sapiens [Dahlmann 1982]

pH optimum:
- 7-9; Homo sapiens [Dahlmann 1982]
- 7.4-7.6; Homo sapiens [Dahlman 1982]
- 7.5 (DNA binding and dTTPase assays at); Escherichia phage T7 [Crampton 2006]
- 7.5-8.5; Homo sapiens [Schultes 1992]
- 7.6 (assay at); Escherichia phage T7 [Donmez 2008]
- 8.5; Bacillus subtilis [Roscoe 1969]

pH range:
- 4-11; Homo sapiens [Schultes 1992]
- 6-9 (no activity at pH 6, very low activity at pH 9); Homo sapiens [Dahlman 1982]
- 7-10.5; Bacillus subtilis [Dunham 1974]
- 7.5-10 (measured in Tris-buffer and glycine-buffer); Bacillus subtilis [Roscoe 1969]

Temperature optimum:
- 18 °C (assay at); Escherichia phage T7 [Donmez 2008]
- 37 °C; Bacillus subtilis [Roscoe 1969]
- 37 °C (DNA binding and dTTPase assays at); Escherichia phage T7 [Crampton 2006]

Temperature range:
- 25% of activity compared with activity at 37°C; Bacillus subtilis [Roscoe 1969]

pH stability:
- 9 (loss of activity above pH 9); Bacillus subtilis [Roscoe 1969]

Thermal stability:
- 12-23 °C (no loss of activity within 1 h); Homo sapiens [Dahlmann 1982]
- 30-37 °C (stability starts to decline above 30°C and breaks down at 37°C); Homo sapiens [Dahlmann 1982]
- 50 °C (loss of activity in phage infected cells, no loss of activity in wild type cells); Bacillus subtilis [Roscoe 1969]
- 50 °C (no differences in inactivation between wild type and phage infected cells); Bacillus subtilis [Price 1972]

Storage:
- -80°C, 10 mM Tris/HCl, pH 7,8, 5 mM mercaptoethanol, stable on freezing and thawing two times; Homo sapiens [Dahlman 1982]

Cloning:
- expressed in Escherichia coli HMS-174(DE3) cells; Escherichia phage T7 [Satapathy 2011]

Purification:
- partial purification; Homo sapiens, Bacillus subtilis [Dahlman 1982, Dahlmann 1984, Dunham 1974]
- purified to homogenity; Homo sapiens [Dahlmann 1982, Schultes 1992]
- use of preparative SDS-PAGE, for small amounts of pure protein; Homo sapiens [Schultes 1990]

Renaturation:
- renaturation after preparative SDS-PAGE; Homo sapiens [Schultes 1990]

Application:
- medicine (potential prognostic marker for different diseases e.g. leukemia); Homo sapiens [Dahlmann 1991]

Names used:
- dTTPase; Escherichia phage T7 [Crampton 2006, Donmez 2008, Satapathy 2011]
- dTTPase-dUTPase [Dunham 1974]
- gene 4 protein; Escherichia phage T7 [Satapathy 2011]
- Gp4; Escherichia phage T7 [Satapathy 2011]
- T7 DNA helicase; Escherichia phage T7 [Satapathy 2011]
- T7 helicase; Escherichia phage T7 [Donmez 2008]

References:
[Roscoe 1969] Roscoe, D.H. Thymidine triphosphate nucleotidohydrolase: a phage-induced enzyme in Bacillus subtilis (1969), Virology, 38, 520-526.
[Dahlman 1982] Dahlman, N.; Ueckermann, C. Properties of four different desoxy-thymidine-5'-triphosphate hydrolyzing enzymes in human serum (1982), Biochem. Int., 5, 185-192.
[Dahlmann 1984] Dahlmann, N. A one-step liquid-chromatographic technique for the estimation of the deoxythymidine-5-triphosphatase in human serum (1984), Hoppe-Seyler's Z. Physiol. Chem., 365, 1263-1269.
[Dahlmann 1982] Dahlmann, N. Human serum thymidine triphosphate nucleotidohydrolase: purification and properties of a new enzyme (1982), Biochemistry, 21, 6634-6639.
[Dunham 1974] Dunham, L.F.; Price, A.R. Deoxythymidine triphosphate-deoxyuridine triphosphate nucleotidohydrolase induced by Bacillus subtilis bacteriophage phie (1974), Biochemistry, 13, 2667-2672.
[Price 1972] Price, A.R.; Dunham, L.F.; Walker, R.L. Thymidine triphosphate nucleotidohydrolase and desoxyuridylate hydroxymethylase induced by mutants of Bacillus subtilis bacteriophage SP82G (1972), J. Virol., 10, 1240-1241.
[Dahlmann 1991] Dahlmann, N. Serum desoxythymidine-5'-triphosphatase activity in lymphoproliferative disorders of men and mice (1991), Anticancer Res., 11, 225-228.
[Schultes 1992] Schultes, B.C.; Fischbach, E.; Dahlmann, N. Purification and characterization of two different thymidine-5'-triphosphate-hydrolysing enzymes in human serum (1992), Biol. Chem. Hoppe-Seyler, 373, 237-247.
[Schultes 1990] Schultes, B.C.; Dahlmann, N. Homogenenous preparation of human thymidine-5'-triphosphatase by electroelution from SDS/PAGE with subsequent renaturation (1990), Eur. J. Biochem., 192, 201-205.
[Crampton 2006] Crampton, D.J.; Mukherjee, S.; Richardson, C.C. DNA-induced switch from independent to sequential dTTP hydrolysis in the bacteriophage T7 DNA helicase (2006), Mol. Cell, 21, 165-174.
[Donmez 2008] Donmez, I.; Patel, S.S. Coupling of DNA unwinding to nucleotide hydrolysis in a ring-shaped helicase (2008), EMBO J., 27, 1718-1726.
[Satapathy 2011] Satapathy, A.K.; Richardson, C.C. The glutamate switch of bacteriophage T7 DNA helicase: role in coupling nucleotide triphosphate (NTP) and DNA binding to NTP hydrolysis (2011), J. Biol. Chem., 286, 23113-23120.